Reaction: GDP-D-mannose + 1,4-beta-D-Mannan <-> GDP + 1,4-beta-D-Mannan (SABIO-RK)
Pathways: Fructose and mannose metabolism; Metabolic pathways
KEGG Reaction: R00890